Congenital Disorder of Glycosylation CDG-IId
Source: PathBank, through Pathway Commons. Organism: Homo sapiens.
These relations were computed from reaction records, so a cited paper may support only one of the underlying steps.

Binary relations derived from the pathway's reactions:
- Each of B4GALT1, LALBA catalyses a step that precedes the step catalysed by CANT1.
- CANT1 catalyses a step that precedes the step catalysed by SLC35A2.
- CMPK1 catalyses a step that precedes the step catalysed by NME2 [PMID 3026468, 7050910, 9924799, 10462544, 11912132].
- CMPK2 catalyses a step that precedes the step catalysed by NME2 [PMID 9924799].
- G6PC1 catalyses a step that precedes the step catalysed by SLC2A1.
- GALT catalyses a step that precedes the step catalysed by G6PC1, SLC35A2; UGP2 [PMID 1897530, 2011574, 5348606, 5427280, 8631325].
- NME2 catalyses a step that precedes the step catalysed by UGP2 [PMID 8631325, 9119383, 9924799].
- SLC2A1 catalyses a step that precedes the step catalysed by B4GALT1, LALBA [PMID 806951, 10759149, 11419947, 11947697, 15384581].
- SLC35A2 catalyses a step that precedes the step catalysed by B4GALT1 [PMID 1903938, 3094506, 3144273, 8889805, 9010752, 9399569 and 8 more]; CMPK1 [PMID 8889805, 9010752, 9399569, 9562625, 10462544, 11784306 and 1 more]; CMPK2; LALBA [PMID 8889805, 9010752, 9399569, 9562625, 11419947, 11784306].
- UGP2 catalyses a step that precedes the step catalysed by GALT [PMID 1897530, 2011574, 5348606, 5427280, 8198125, 8551426 and 2 more].
- UDP-D-glucose is consumed under control of GALT.
- UTP is consumed under control of UGP2.
- D-glucopyranose 1-phosphate is consumed under control of G6PC1, GALT, UGP2.
- uridine 5'-monophosphate is consumed under control of CMPK1, CMPK2.
- UDP is consumed under control of CANT1, NME2.
- alpha-D-galactose 1-phosphate is consumed under control of GALT [PMID 1897530, 2011574, 8198125, 8551426, 23583749].
- D-glucopyranose is consumed under control of B4GALT1, LALBA [PMID 11419947, 11947697].
- UDP-alpha-D-galactose is consumed under control of B4GALT1, GALT, LALBA.
- Each of UDP-D-glucose, alpha-D-galactose 1-phosphate is used to produce D-glucopyranose 1-phosphate, UDP-alpha-D-galactose.
- UTP is used to produce UDP-D-glucose, diphosphate(4-).
- D-glucopyranose 1-phosphate is used to produce D-glucopyranose, UDP-D-glucose, alpha-D-galactose 1-phosphate, diphosphate(4-).
- uridine 5'-monophosphate is used to produce UDP.
- UDP is used to produce UTP, uridine 5'-monophosphate.
- D-glucopyranose is used to produce UDP, alpha-lactose.
- UDP-alpha-D-galactose is used to produce UDP, UDP-D-glucose, alpha-D-galactose 1-phosphate, alpha-lactose.
- Each of B4GALT1, LALBA controls production of UDP, alpha-lactose.
- CANT1 controls production of uridine 5'-monophosphate.
- Each of CMPK1, CMPK2 controls production of UDP.
- G6PC1 controls production of D-glucopyranose [PMID 8211187, 8407995, 9497333, 10078553, 11297555, 12370122 and 3 more].
- GALT controls production of D-glucopyranose 1-phosphate, UDP-D-glucose, UDP-alpha-D-galactose, alpha-D-galactose 1-phosphate.
- NME2 controls production of UTP.
- UGP2 controls production of UDP-D-glucose, diphosphate(4-).
- UDP-D-glucose reacts with alpha-D-galactose 1-phosphate.
- UTP reacts with D-glucopyranose 1-phosphate.
- Each of D-glucopyranose 1-phosphate, D-glucopyranose reacts with UDP-alpha-D-galactose.
- SLC2A1 controls transport of the chemical D-glucopyranose [PMID 1701966, 2182619, 2656669, 3103217, 3170580, 3399500 and 24 more].
- SLC35A2 controls transport of the chemical UDP-alpha-D-galactose, uridine 5'-monophosphate.
- Found in complexes with one another: B4GALT1, LALBA.

Genes (11): B4GALT1, CANT1, CMPK1, CMPK2, G6PC1, GALT, LALBA, NME2, SLC2A1, SLC35A2, UGP2
Small molecules (10): D-glucopyranose; D-glucopyranose 1-phosphate; UDP; UDP-D-glucose; UDP-alpha-D-galactose; UTP; alpha-D-galactose 1-phosphate; alpha-lactose; diphosphate(4-); uridine 5'-monophosphate